A human disease entry

[Genes]
  BCL2 (overexpression) (BCL2 apoptosis regulator)
  MYC (overexpression) (MYC proto-oncogene, bHLH transcription factor)
  FGF3 (overexpression, mutation) (fibroblast growth factor 3)
  KRAS (overexpression, mutation) (KRAS proto-oncogene, GTPase)
  TP53 (tumor protein p53)

[Pathogens]
  Human herpesvirus 8 (KSHV)
  Human immunodeficiency virus 1

[Networks]
  Kaposi sarcoma-associated herpesvirus (KSHV) (nt06164)
  WNT signaling (nt06505)
  Complement cascade (nt06513)
  TNF signaling (nt06516)
  TLR signaling (nt06517)
  JAK-STAT signaling (nt06518)
  Apoptosis (nt06524)
  Autophagy (nt06532)
  Chemokine signaling (nt06533)

[Drugs]
  Alitretinoin
  Vinblastine sulfate
  Paclitaxel
  Doxorubicin hydrochloride
  Interferon alfa-2b

The disease described above: Kaposi sarcoma
KEGG disease H00041
Category: Cancer; Viral infectious disease

Kaposi sarcoma (KS) is an angioproliferative disease classified into classic KS, endemic KS, iatrogenic KS, and HIV-associated KS (HIV-KS), however, they share the same histological traits and are all associated with infection by the human herpesvirus 8 (HHV8; also known as KSHV). Evidence indicates that KS progression occurs upon the deregulated expression of anti-apoptotic genes (Bcl-2), oncogenes (c-myc, c-int, ras) and oncosuppressor genes (TP53), and is associated with the long-lasting expression of HHV8 latency genes (LANA, v-cyc D, v-FLIP, Kaposin). All these genes are, in fact, expressed or altered in most KS spindle cells in the nodular-late stage of KS. Bcl-2 acts as a major KS progression factor, and TP53 and c-myc may also have a role in disease progression. HHV8 latency gene products may be involved in KS progression due to their capability of promoting cell growth by direct effects or antiapoptotic effects.

[Disease pathway maps]
  Kaposi sarcoma-associated herpesvirus infection (hsa05167)

[Parent group]
  Solid tumor
  Soft tissue sarcomas

[Classification]
  Human diseases in ICD-11 classification > 02 Neoplasms > Malignant neoplasms, except primary neoplasms of lymphoid, haematopoietic, central nervous system or related tissues > Malignant neoplasms, stated or presumed to be primary, of specified sites, except of lymphoid, haematopoietic, central nervous system or related tissues > Malignant mesenchymal neoplasms > 2B57  Kaposi sarcoma, primary site
  Pathway-based classification of diseases > Signal transduction > nt06505  WNT signaling
  Pathway-based classification of diseases > Signal transduction > nt06518  JAK-STAT signaling
  Pathway-based classification of diseases > Signal transduction > nt06516  TNF signaling
  Pathway-based classification of diseases > Cellular processes > nt06532  Autophagy
  Pathway-based classification of diseases > Cellular processes > nt06524  Apoptosis
  Pathway-based classification of diseases > Immune system > nt06513  Complement cascade
  Pathway-based classification of diseases > Immune system > nt06517  TLR signaling
  Pathway-based classification of diseases > Immune system > nt06533  Chemokine signaling
  Genome-based classification of infectious diseases > Viral infections > Infections caused by dsDNA viruses

[Cross-references]
  ICD-11: 2B57
  MeSH: D012514

[References]
  Ensoli B et al. Biology of Kaposi's sarcoma. Eur J Cancer 37:1251-69 (2001) PMID:11423257 [GENE]
  Schwartz RA. Kaposi's sarcoma: an update. J Surg Oncol 87:146-51 (2004) doi:10.1002/jso.20090
